TIAM2
Type: protein
Organism: Homo sapiens
Identifier: Q8IVF5
Protein name: Rho guanine nucleotide exchange factor TIAM2

Curated causal relations that act on it:
- GRK1 (Rhodopsin kinase GRK1) down-regulates the activity of TIAM2 by phosphorylation.
  Evidence (PMID 20463241; Homo sapiens): For example, RhoK phosphorylates and inhibits TIAM1, STEF, and PAR3; disrupts the polarity complex; and prevents Rac activation ( xref ).